MetaCyc pathway: hydrogen oxidation II (aerobic, NAD)

1 reaction in ModelSEED biochemistry, ordered through shared intermediates.

1. rxn05887 | Hydrogen:NAD+ oxidoreductase | NAD + H2 <=> NADH + H+ | EC 1.12.1.2, 1.12.1.5; dG'0 14.4 +/- 1.5 kcal/mol (dGPredictor)

Classes: Hydrogen Oxidation; Hydrogen Production; Chemoautotrophic Energy Metabolism; Generation of Precursor Metabolite and Energy

Contained in: superpathway of hydrogen production